Organism: Solibacter usitatus (strain Ellin6076)

Sub-pathway: AMP from adenine
Step 1 of 1: Adenine phosphoribosyltransferase, gene apt (Acid_7098), UniProt Q01QQ9, EC 2.4.2.7
  AMP + diphosphate = 5-phospho-alpha-D-ribose 1-diphosphate + adenine [RHEA:16609]
  Location: Cytoplasm
  Function: Catalyzes a salvage reaction resulting in the formation of AMP, that is energically less costly than de novo synthesis.
  Evidence for the pathway: by sequence model

Pathway: AMP biosynthesis via salvage pathway (purine metabolism) in Solibacter usitatus (strain Ellin6076).
